Kinetic measurements of one enzymatic reaction
Legionella pneumophila: enzyme, RAB1B (Q9H0U4), lpg0940 (Q5ZWZ3), lpg0940 (Q5ZWZ3), RAB1B (Q9H0U4). Source: Reversible phosphocholination of Rab proteins by Legionella pneumophila effector proteins (PMID 22307087).
  forward direction

Reaction: Rab1b-mantGppNHp + LidA <-> Enzyme-ligand complex (SABIO-RK)